Potassium, Dietary
Homo sapiens, Comparative Toxicogenomics Database, MeSH D017419

Potassium, Dietary results in increased expression of protein:
- KLK1 (PMID 11912256)
